Reaction: beta-cryptoxanthin (MNXM729605) = Thermocryptoxanthin (MNXM740221)
Not balanced or not checked.
Compounds:
- beta-cryptoxanthin (MNXM729605; chebi:10362), C40H56O, charge 0, SMILES CC1=C(/C=C/C(C)=C/C=C/C(C)=C/C=C/C=C(C)/C=C/C=C(C)/C=C/C2=C(C)C[C@@H](O)CC2(C)C)C(C)(C)CCC1
- Thermocryptoxanthin (MNXM740221; seedM:cpd14706)

The same reaction in each source database:
- ModelSEED: beta-Cryptoxanthin = Thermocryptoxanthin

Names: R07578

Source identifiers: ModelSEED rxn07409
MetaNetX MNXR150000
